Organism: Homo sapiens
Source: PhosphoSitePlus regulatory sites

Modified sites with a known effect (4):
- T2 phosphorylation: ______MtTSQKHRD | domain BAF | function: molecular association, regulation; intracellular localization | other binding: DNA (induced); DNA (disrupted) | note: higher level of viral proteins after infection, AAA mutant inhibits viral protein levels; ser4 phosphorylation alone is sufficient to inhibit DNA binding. Both hyperphosphorylated and unphosphorylated mutants cannot suppress vaccinia DNA replication and its yield | PMID 16495336; 24600006; 24945635
- T3 phosphorylation: _____MTtSQKHRDF | domain BAF | function: molecular association, regulation; intracellular localization; protein conformation | other binding: DNA (induced); DNA (disrupted) | PMID 16495336; 24600006; 24945635; 33744941; 36402223; 37665626
- S4 phosphorylation: ____MTTsQKHRDFV | domain BAF | function: molecular association, regulation; intracellular localization; protein conformation | process: cell cycle regulation | protein binding: lamin A/C (disrupted); BAF (disrupted) | other binding: DNA (induced); DNA (disrupted) | PMID 16371512; 16495336; 24265311; 24600006; 24945635; 25899223; 33744941; 36402223; 37665626
- K6 sumoylation: __MTTSQkHRDFVAE | domain BAF | function: molecular association, regulation; intracellular localization | process: cell cycle regulation | protein binding: lamin A/C (induced); PCNA (induced) | other binding: DNA (induced) | note: nuclear localization | PMID 32332162

Protein: BANF1 (barrier to autointegration nuclear assembly factor 1)
Protein type: DNA-binding
UniProt: O75531
